AMP biosynthesis via salvage pathway in Halobacterium salinarum (strain ATCC 700922 / JCM 11081 / NRC-1) (Halobacterium halobium)

Class: Purine metabolism

Sub-pathway: AMP from ADP
Step 1 of 1: Adenylate kinase, gene adk (VNG_1724G), UniProt Q9HPA7, EC 2.7.4.3
  AMP + ATP = 2 ADP [RHEA:12973]
  Location: Cytoplasm
  Evidence for the pathway: by sequence model
